# compound 9 [PMID: 1992149]
Type: synthetic organic

Targets:
1. hydroxymethylglutaryl-CoA reductase [Hmgcr] (inhibitor, inhibition; pIC50 8.2; rat; PMID 1992149)
2. hydroxymethylglutaryl-CoA reductase [HMGCR] (inhibitor, inhibition; pIC50 8.2; human; PMID 1597859)